Reaction: H(+) (MNXM1) [side 1] + ADP (MNXM40333) [side 1] + 1-Octadeca-Trienoylglycerophosphocholine, Sn1-Lpc (18:3, Delta 9, 12, 15) (MNXM744812) [side 2] + phosphate (MNXM9) [side 1] = ATP (MNXM3) [side 1] + 1-Octadeca-Trienoylglycerophosphocholine, Sn1-Lpc (18:3, Delta 9, 12, 15) (MNXM744812) [side 1] + H2O (WATER) [side 1]
Mass and charge balanced. Transport between compartments.

The same reaction in each source database:
- BiGG: ADP C10H12N5O10P2 [cytosol] + H+ [cytosol] + Phosphate [cytosol] + 1-Octadeca-Trienoylglycerophosphocholine, Sn1-Lpc (18:3, Delta 9, 12, 15) [extracellular] = ATP C10H12N5O13P3 [cytosol] + H2O H2O [cytosol] + 1-Octadeca-Trienoylglycerophosphocholine, Sn1-Lpc (18:3, Delta 9, 12, 15) [cytosol]

Names: Transport of 1-Octadeca-Trienoylglycerophosphocholine, Sn1-Lpc (18:3, Delta 9, 12, 15)

Source identifiers: BiGG PCHOLN183_HSABCt
MetaNetX MNXR160398
